Atp1b2 (MGI:MGI:88109)
GO-CAM causal activity model. Organism: Mus musculus.

Other statements:
- Atp1b2 (located in apical plasma membrane) [direct assay: PMID 21705333]
- Atp1b2 (located in cytoplasm (part of compacted morula; part of blastoderm cell)) [direct assay: PMID 10859164]
- Atp1b2 (located in cytoplasm (part of trophectoderm; part of blastoderm cell)) [direct assay: PMID 10859164]